Pathway figure: TPL2 signaling
Paper: Tumor progression locus 2 (TPL2) in tumor-promoting Inflammation, Tumorigenesis and Tumor Immunity. Lucy Wanjiru Njunge, et al. Theranostics. 2020;10(18):8343-8364. PMC7381748, F2
Candidate Homo sapiens genes, from OCR of the figure and alias matching: CD40, BPI, MT-CO2, CXCL1, IL1B, GSK3B, JUN, STAT3, ZEB1, NFATC1, CXCR4, EGFR, MMP9, MMP2

Caption: The TPL2 signaling. TPL2 signaling pathway is activated following the stimulation of several receptors including TNFR, IL-1R, TLRs, CD40 and TCR. Activated TPL2 subsequently activates MAPKs signal: ERK1/2, p38α, JNK, and Akt that regulate the activation of several transcription factors: NF-κB, AP1, STAT3, C/EBPβ, CREB, ZEB1 and NFATc1. These transcription factors induce the expression of various genes such as TNFα, IL-6, IL-1β, COX2, VEGF, CXCR4, cyclin D1, HER, EGFR, MMP2, MMP9 and vimentin that are involved in inflammation, cell proliferation and survival, angiogenesis and metastasis. In addition, TPL2 promotes cell survival by inhibiting p27kip expression, deactivating p53 through PP2A activity and through the regulation TACE expression. TPL2 signaling is also involved in mRNA stabilization and protein translation. In the cytoplasm, TPL2-activated ERK1/2 and Akt regulate the mTORC1/S6 signaling pathway that modulates the protein translation of inflammatory factors including TNFα, COX2, CXCL1, IL-1β and IL-18. Activated p38 might also promote mRNA stabilization by activating the MK2. Moreover, activation of RSK1 and MSK1 by ERK1/2 and p38α can promote transcription factor activation, mRNA stabilization and translation. (TPL2: tumor progressive locus 2; TNFR: tumor necrosis factor receptor; IL-1R: interleukin 1 receptor; TLRs: toll-like receptors; CD40: cluster of differentiation 40; TCR: T cell receptor; ERK1/2: extracellular signal-regulated kinases 1/ 2; JNK: c-Jun N-terminal kinase; Akt: protein kinase B; MAPKs: mitogen-activated protein kinases; mTORC1: mammalian target of rapamycin complex 1; NF-κB: nuclear factor kappa-light-chain-enhancer of activated B; AP1: activator protein 1; STAT: signal transducer and activator of transcription; C/EBPβ: CCAAT-enhancer-binding proteins-β; CREB: cAMP response element-binding protein; ZEB1: zinc finger E-box-binding homeobox 1; NFATc1: nuclear factor of activated T-cells, cytoplasmic 1; TNF: tumor necrosis factor receptor; IL: interleukin; COX2: cyclooxygenase 2; CXCL: CXC-chemokine ligand; CXCR: CXC-chemokine receptor; VEGF: vascular endothelial growth factor; EGFR, epidermal growth factor receptor; MMP: matrix metalloproteinase; Pin1: peptidyl-prolyl cis/trans isomerase; HER: human epidermal growth factor receptor; EGFR: epidermal growth factor receptor; RSK1: ribosomal protein S6 kinase 1; MSK1: mitogen- and stress-activated kinase 1; MK2: MAPK activated protein kinase 2).
